Organism: Homo sapiens
Source: PhosphoSitePlus regulatory sites

Modified sites with a known effect (1):
- T25 phosphorylation: LSVSRPQtGLSFLGP | function: activity, induced; enzymatic activity, induced | process: cell cycle regulation; carcinogenesis, induced; carcinogenesis, inhibited; cell growth, induced | note: regulates proteasome function; peptidase activity of 26S proteosome inhibited;  required for efficient proteasomal degradation | PMID 26655835; 31754034

Protein: PSMC4 (proteasome 26S subunit, ATPase 4)
Protein type: Nuclear receptor co-regulator; Protease; Proteasome complex
UniProt: P43686
